Fusidate sodium (USAN)
KEGG drug D00213
Also called: Sodium fusidate (JP19); Fucidin leo (TN)

Properties
* Formula: C31H47O6. Na
* Exact mass: 538.3270
* Mol weight: 538.69

Efficacy
* Antibacterial, Protein biosynthesis inhibitor

Interactions
* Drug interaction

Classification
* Anatomical Therapeutic Chemical (ATC) classification > D DERMATOLOGICALS > D06 ANTIBIOTICS AND CHEMOTHERAPEUTICS FOR DERMATOLOGICAL USE > D06A ANTIBIOTICS FOR TOPICAL USE > D06AX Other antibiotics for topical use > D06AX01 Fusidic acid
* Anatomical Therapeutic Chemical (ATC) classification > D DERMATOLOGICALS > D09 MEDICATED DRESSINGS > D09A MEDICATED DRESSINGS > D09AA Medicated dressings with antiinfectives > D09AA02 Fusidic acid
* Anatomical Therapeutic Chemical (ATC) classification > J ANTIINFECTIVES FOR SYSTEMIC USE > J01 ANTIBACTERIALS FOR SYSTEMIC USE > J01X OTHER ANTIBACTERIALS > J01XC Steroid antibacterials > J01XC01 Fusidic acid
* Anatomical Therapeutic Chemical (ATC) classification > S SENSORY ORGANS > S01 OPHTHALMOLOGICALS > S01A ANTIINFECTIVES > S01AA Antibiotics > S01AA13 Fusidic acid
* Therapeutic category of drugs in Japan > 2  Agents affecting individual organs > 26  Epidermides > 263  Suppurative dermatosis agents > 2634  Antibiotics for external use
* Antimicrobials > Antibacterials > Protein biosynthesis inhibitor > Other protein biosynthesis inhibitor
* Drugs listed in the Japanese Pharmacopoeia > Chemicals

Comment
* Steroid
* Therapeutic category: 2634
* ATC code: D06AX01 D09AA02 J01XC01 S01AA13
* Chemical structure group: DG00398
* Product (DG00398): D00213<JP>

Cross-references
* CAS: 751-94-0
* PubChem: 7847280
* ChEBI: 201424
* LigandBox: D00213
* J-GLOBAL: J6.963I
